Pathway: IMP biosynthesis via de novo pathway
Organism: Xanthomonas campestris pv. campestris (strain B100)

Class: Purine metabolism

Sub-pathway: 5-amino-1-(5-phospho-D-ribosyl)imidazole-4-carboxamide from 5-amino-1-(5-phospho-D-ribosyl)imidazole-4-carboxylate
Step 1 of 2: Phosphoribosylaminoimidazole-succinocarboxamide synthase, gene purC (xcc-b100_0487), UniProt B0RMY6, EC 6.3.2.6
  5-amino-1-(5-phospho-D-ribosyl)imidazole-4-carboxylate + L-aspartate + ATP = (2S)-2-[5-amino-1-(5-phospho-beta-D-ribosyl)imidazole-4-carboxamido]succinate + ADP + phosphate + 2 H(+) [RHEA:22628]
  Evidence for the pathway: by sequence model

Sub-pathway: 5-formamido-1-(5-phospho-D-ribosyl)imidazole-4-carboxamide from 5-amino-1-(5-phospho-D-ribosyl)imidazole-4-carboxamide (10-formyl THF route)
Step 1 of 1: Bifunctional purine biosynthesis protein PurH, gene purH (xcc-b100_0528), UniProt B0RN27, EC 2.1.2.3, 3.5.4.10
  (6R)-10-formyltetrahydrofolate + 5-amino-1-(5-phospho-beta-D-ribosyl)imidazole-4-carboxamide = 5-formamido-1-(5-phospho-D-ribosyl)imidazole-4-carboxamide + (6S)-5,6,7,8-tetrahydrofolate [RHEA:22192]
  IMP + H2O = 5-formamido-1-(5-phospho-D-ribosyl)imidazole-4-carboxamide [RHEA:18445]
  Evidence for the pathway: by sequence model

Sub-pathway: IMP from 5-formamido-1-(5-phospho-D-ribosyl)imidazole-4-carboxamide
Step 1 of 1: Bifunctional purine biosynthesis protein PurH, gene purH (xcc-b100_0528), UniProt B0RN27, EC 2.1.2.3, 3.5.4.10
  (6R)-10-formyltetrahydrofolate + 5-amino-1-(5-phospho-beta-D-ribosyl)imidazole-4-carboxamide = 5-formamido-1-(5-phospho-D-ribosyl)imidazole-4-carboxamide + (6S)-5,6,7,8-tetrahydrofolate [RHEA:22192]
  IMP + H2O = 5-formamido-1-(5-phospho-D-ribosyl)imidazole-4-carboxamide [RHEA:18445]
  Evidence for the pathway: by sequence model

Sub-pathway: N(2)-formyl-N(1)-(5-phospho-D-ribosyl)glycinamide from N(1)-(5-phospho-D-ribosyl)glycinamide (formate route)
Step 1 of 1: Formate-dependent phosphoribosylglycinamide formyltransferase, gene purT (xcc-b100_3202), UniProt B0RY47, EC 6.3.1.21
  N(1)-(5-phospho-beta-D-ribosyl)glycinamide + formate + ATP => N(2)-formyl-N(1)-(5-phospho-beta-D-ribosyl)glycinamide + ADP + phosphate + H(+) [RHEA:24829]
  Evidence for the pathway: by sequence model

Sub-pathway: 5-amino-1-(5-phospho-D-ribosyl)imidazole from N(2)-formyl-N(1)-(5-phospho-D-ribosyl)glycinamide
Step 2 of 2: Phosphoribosylformylglycinamidine cyclo-ligase, gene purM (xcc-b100_1371), UniProt B0RQI6, EC 6.3.3.1
  2-formamido-N(1)-(5-O-phospho-beta-D-ribosyl)acetamidine + ATP = 5-amino-1-(5-phospho-beta-D-ribosyl)imidazole + ADP + phosphate + H(+) [RHEA:23032]
  Location: Cytoplasm
  Evidence for the pathway: by sequence model
